Activation of A7 nAChR by PNU-282987 improves synaptic and cognitive functions through restoring the expression of synaptic-associated proteins and the CaM-CaMKII-CREB signaling pathway
Activation of α7 nAChR by PNU-282987 improves synaptic and cognitive functions through restoring the expression of synaptic-associated proteins and the CaM-CaMKII-CREB signaling pathway. Xiao-Ling Wang, et al. Aging (Albany NY). 2020 Jan 15;12(1):543-570. PMC6977648, F13

Activation of α7 nAChR by PNU-282987 improves synaptic and cognitive functions through restoring the expression of synaptic-associated proteins and the CaM-CaMKII-CREB signaling pathway. Synapses are the basic structure for the connection between neurons, and the function of a synapse is largely associated with synaptic-associated proteins. The present study found that activation of α7 nAChRs by PNU-282987 could largely restore the expression level of synaptic-associated proteins, including SYN, PSD95, SNAP25, DYN1 and AP180, which are downregulated by deposition of Aβ. α7 nAChRs belong to the ligand-gated ion channel coupled receptors, and form an ion channel in the center, which mainly regulates the flow of Ca2+ plasma inside and outside the cell. As a second cytoplasmic messenger, Ca2+ can flow into the cells through α7 nAChRs and bind to CaM to form an active CaM complex. The CaM complex can bind to CaMKII, which changes the CaMKII spatial conformation and phosphorylates CaMKII protein. Phosphorylated CaMKII enters the nucleus to catalyze CREB phosphorylation. CREB is located downstream of the α7 nAChR signal transduction pathway and acts as a transcription factor that regulates the growth and development of neurons and the formation of long-term memory.
